Type: peptide

Targets:
- GPR37 [GPR37] (agonist; pEC50 8.0-8.5; human; PMID 16443751)
- TRPV2 [Trpv2] (activator, agonist; mouse; PMID 11707512)

Ligand: neuropeptide head activator